Reaction: (-)-4-Hydroxybunitrolol + Oxidized flavoprotein + H2O = (-)-Bunitrolol + Reduced flavoprotein + O2
Not balanced or not checked.

The same reaction in each source database:
- SABIO-RK: O2 + Reduced flavoprotein + (-)-Bunitrolol = H2O + Oxidized flavoprotein + (-)-4-Hydroxybunitrolol

Names: unspecific monooxygenase
EC numbers: 1.14.14.1 (unspecific monooxygenase)
Source identifiers: SABIO-RK 9977
MetaNetX MNXR134162
